Caption: Schematic picture of the oxLDL regulation of MCP‐1 release, and the mechanism of the regulatory effect of oxLDL antibody. oxLDL‐induced MCP‐1 release from monocytes/macrophages is regulated by Ca2+ and K+ channels, and both of them are TLR‐4‐ and MAPK‐dependent. The oxLDL antibody inhibited oxLDL‐induced Kir channel closure and inhibited the oxLDL‐induced ERK activation through binding to FcγRIIB. Four kinds of Fcγ receptors have been identified: FcγRI, FcγRIIA, FcγRIIB and FcγRIII. FcγRI/III transduces activation signals through its immunoreceptor tyrosine‐based activation motif (ITAM) in cell membranes. Once activated, ITAM recruits spleen tyrosine kinase (SYK) and its downstream targets, such as phospholipase C (PLCγ), GTPase (Rho, Rac) and phosphatidylinositol 3‐kinase (PI3K), to activate macrophages. FcγRIIB transduces inhibitory signals through immunoreceptor tyrosine‐based inhibitory motif (ITIM), which recruits SH2 domain‐containing inositol phosphatase (SHIP), and specifically hydrolyses the PI3K product PIP3 to PIP2. We hypothesize that the oxLDL monoclonal antibody (BI‐204) inhibits oxLDL‐induced macrophage activation through its FcγRIIB by activation of MAPK phosphatase (MKP), which might specifically inactivate the ERK MAPK pathway.
Paper: oxLDL antibody inhibits MCP‐1 release in monocytes/macrophages by regulating Ca2+/K+ channel flow. Jinyu Su, et al. J Cell Mol Med. 2017 May;21(5):929-940. PMC5387129, Figure 9
Pathway figure: Schematic picture of the oxLDL regulation of MCP‐1 release, and the mechanism of the regulatory effect of oxLDL antibody
